EC 1.14.14.32: 17alpha-hydroxyprogesterone deacetylase

Other names: 17alpha-hydroxyprogesterone 17,20-lyase; 17alpha-hydroxyprogesterone acetaldehyde-lyase; CYP17; CYP17A1
Class: Oxidoreductases (EC 1.-.-.-) > Acting on paired donors, with incorporation or reduction of molecular oxygen. The oxygen incorporated need not be derived from O2 (EC 1.14.-.-) > With reduced flavin or flavoprotein as one donor, and incorporation of one atom of oxygen (EC 1.14.14.-)
Reaction catalysed:
- 17alpha-hydroxyprogesterone + reduced [NADPH--hemoprotein reductase] + O2 = androst-4-ene-3,17-dione + acetate + oxidized [NADPH--hemoprotein reductase] + H2O + 2 H(+)
- 17alpha-hydroxypregnenolone + reduced [NADPH--hemoprotein reductase] + O2 = 3beta-hydroxyandrost-5-en-17-one + acetate + oxidized [NADPH--hemoprotein reductase] + H2O + 2 H(+)
Rhea reactions: 17alpha-hydroxyprogesterone + reduced [NADPH--hemoprotein reductase] + O2 = androst-4-ene-3,17-dione + acetate + oxidized [NADPH--hemoprotein reductase] + H2O + 2 H(+) (RHEA:14753); 17alpha-hydroxypregnenolone + reduced [NADPH--hemoprotein reductase] + O2 = 3beta-hydroxyandrost-5-en-17-one + acetate + oxidized [NADPH--hemoprotein reductase] + H2O + 2 H(+) (RHEA:50244)
Comments:
- A microsomal protein that catalyzes two independent reactions at the same active site - the 17-hydroxylation of pregnenolone and progesterone, which is part of glucocorticoid hormones biosynthesis (EC 1.14.14.19), and the conversion of the 17-hydroxylated products via a 17,20-lyase reaction to form androstenedione and 3beta-hydroxyandrost-5-en-17-one, leading to sex hormone biosynthesis.
- The activity of this reaction is dependent on the allosteric interaction of the enzyme with cytochrome b5 without any transfer of electrons from the cytochrome.
- The enzymes from different organisms differ in their substrate specificity; while the enzymes from pig, hamster, and rat accept both 17alpha-hydroxyprogesterone and 17alpha-hydroxypregnenolone, the enzymes from human, bovine, sheep, goat, and bison do not accept the former, and the enzyme from guinea pig does not accept the latter.
- Formerly EC 4.1.2.30.
Cofactors recorded on its proteins: heme (24)
Pathways recorded on its proteins:
- Steroid hormone biosynthesis (18)
- Steroid biosynthesis; glucocorticoid biosynthesis (18)
- Lipid metabolism; steroid biosynthesis (6)

Swiss-Prot proteins (24 in 24 organisms):
- Bison bison (American bison) (Bos bison): CYP17A1 (Q9GMC7)
- Bos taurus (Bovine): CYP17A1 (P05185)
- Capra hircus (Goat): CYP17A1 (Q9N0U7)
- Cavia porcellus (Guinea pig): CYP17A1 (Q64410)
- Equus caballus (Horse): CYP17A1 (Q95328)
- Felis catus (Cat) (Felis silvestris catus): CYP17A1 (Q9GMC8)
- Gallus gallus (Chicken): CYP17A1 (P12394)
- Homo sapiens (Human): CYP17A1 (P05093)
- Ictalurus punctatus (Channel catfish) (Silurus punctatus): cyp17a1 (O73853)
- Macaca fascicularis (Crab-eating macaque) (Cynomolgus monkey): CYP17A1 (Q2XVA1)
- Macaca mulatta (Rhesus macaque): CYP17A1 (Q8HYM9)
- Mesocricetus auratus (Golden hamster): CYP17A1 (P70687)
- Mus musculus (Mouse): Cyp17a1 (P27786)
- Oncorhynchus mykiss (Rainbow trout) (Salmo gairdneri): cyp17a1 (P30437)
- Oryzias latipes (Japanese rice fish) (Japanese killifish): cyp17a1 (P70085)
- Ovis aries (Sheep): CYP17A1 (Q29497)
- Pan troglodytes (Chimpanzee): CYP17A1 (Q8HYN1)
- Papio cynocephalus (Yellow baboon): CYP17A1 (Q8HYN0)
- Papio hamadryas ursinus (Chacma baboon): CYP17A1 (Q9GLD2)
- Peromyscus leucopus (White-footed mouse): Cyp17a1 (Q91Z85)
- Rana dybowskii (Dybovsky's frog) (Korean brown frog): CYP17A1 (O57525)
- Rattus norvegicus (Rat): Cyp17a1 (P11715)
- Squalus acanthias (Spiny dogfish): CYP17A1 (Q92113)
- Sus scrofa (Pig): CYP17A1 (P19100)
